Ionotropic glutamate receptor binding causing drebrin loss and impaired learning and memory
Homo sapiens pathway, WikiPathways WP5715
Classified as: brain disease pathway; CNS neuron (sensu Vertebrata); neuron

Molecular Adverse Outcome Pathway for AOP 475, "Binding of chemicals to ionotropic glutamate receptors leads to impairment of learning and memory via loss of drebrin from dendritic spines of neurons". Key Event nodes and the relationships between them are from AOP-Wiki RDF 97191db (2026-08-01); the green pathway nodes are the molecular pathways mapped to each Key Event and approved in the molAOP Builder (snapshot 2026-08-13).

Interactions (the order is not curated; it follows the arrows of the diagram):
1. KE875: Binding of agonist, Ionotropic glutamate receptors -- [Neuroinflammation and glutamatergic signaling]
2. KE875: Binding of agonist, Ionotropic glutamate receptors leads to KE388: Overactivation, NMDARs
3. KE875: Binding of agonist, Ionotropic glutamate receptors leads to KE2078: Loss of drebrin
4. KE388: Overactivation, NMDARs -- [GABA and glutamate signalling in epileptogenesis]
5. KE388: Overactivation, NMDARs leads to KE389: Increased, Intracellular Calcium overload
6. KE389: Increased, Intracellular Calcium overload leads to KE2078: Loss of drebrin
7. KE2078: Loss of drebrin leads to KE2242: Abnormality, dendritic spine morphology
8. KE2078: Loss of drebrin leads to KE341: Impairment, Learning and memory
9. KE2242: Abnormality, dendritic spine morphology leads to KE1944: Synaptic dysfunction
10. KE1944: Synaptic dysfunction -- [Synaptic vesicle pathway]
11. KE1944: Synaptic dysfunction leads to KE386: Decrease of neuronal network function
12. KE386: Decrease of neuronal network function -- [Disruption of postsynaptic signaling by CNV]
13. KE386: Decrease of neuronal network function leads to KE341: Impairment, Learning and memory

Linked pathways: Synaptic vesicle pathway; Disruption of postsynaptic signaling by CNV; GABA and glutamate signalling in epileptogenesis; Neuroinflammation and glutamatergic signaling
Notes on components:
- [Synaptic vesicle pathway]: molAOP Builder mapping: high confidence, other connection; assessment relationship=bidirectional, basis=known, specificity=includes, coverage=keysteps; approved 2026-08-10T07:48:02.388119
- [Disruption of postsynaptic signaling by CNV]: molAOP Builder mapping: medium confidence, other connection; assessment relationship=bidirectional, basis=likely, specificity=includes, coverage=minor; approved 2026-08-10T11:57:54.039192
- [GABA and glutamate signalling in epileptogenesis]: molAOP Builder mapping: high confidence, causative connection; assessment relationship=causative, basis=known, specificity=includes, coverage=keysteps; approved 2026-08-13T12:31:54.223415
- [Neuroinflammation and glutamatergic signaling]: molAOP Builder mapping: medium confidence, causative connection; assessment relationship=causative, basis=known, specificity=includes, coverage=keysteps; approved 2026-08-11T11:48:03.932535
References:
- Martens M et al. (2022) Providing Adverse Outcome Pathways from the AOP-Wiki in a Semantic Web Format to Increase Usability and Accessibility of the Content Appl In Vitro Toxicol. PMID 35388368
- Martens M et al. (2018) Introducing WikiPathways as a Data-Source to Support Adverse Outcome Pathways for Regulatory Risk Assessment of Chemicals and Nanomaterials Front Genet. PMID 30622555